Arl8b (MGI:MGI:1914416)
Organism: Mus musculus
Type: Gene Ontology causal activity model

Annotated activities:
- Arl8b acts causally upstream of or within endosomal transport [mutant phenotype: PMID 24841562]